MNXR122922: beta-ketoacyl-[acyl-carrier-protein] synthase I

Reaction: malonyl-CoA + H(+) + O-(S-butanoylpantetheine-4'-phosphoryl)-L-serine residue = CO2 + CoA + O-(S-3-oxohexanoylpantetheine-4'-phosphoryl)-L-serine residue
Mass and charge balanced.
Compounds:
- malonyl-CoA (MNXM1106093; chebi:57384), C24H33N7O19P3S, charge -5, SMILES CC(C)(COP(=O)([O-])OP(=O)([O-])OC[C@H]1O[C@@H](N2C=NC3=C2N=CN=C3N)[C@H](O)[C@@H]1OP(=O)([O-])[O-])[C@@H](O)C(=O)NCCC(=O)NCCSC(=O)CC(=O)[O-]
- H(+) (MNXM1; mnx:PROTON), H, charge 1, SMILES [H+]
- O-(S-butanoylpantetheine-4'-phosphoryl)-L-serine residue (MNXM728733; chebi:78454), C18H31N3O9PS*2, charge -1, SMILES [*]N[C@@H](COP(=O)([O-])OCC(C)(C)[C@@H](O)C(=O)NCCC(=O)NCCSC(=O)CCC)C([*])=O
- CO2 (MNXM13; chebi:16526), CO2, charge 0, SMILES O=C=O
- CoA (MNXM727276; chebi:57287), C21H32N7O16P3S, charge -4, SMILES CC(C)(COP(=O)([O-])OP(=O)([O-])OC[C@H]1O[C@@H](N2C=NC3=C2N=CN=C3N)[C@H](O)[C@@H]1OP(=O)([O-])[O-])[C@@H](O)C(=O)NCCC(=O)NCCS
- O-(S-3-oxohexanoylpantetheine-4'-phosphoryl)-L-serine residue (MNXM728606; chebi:78456), C20H33N3O10PS*2, charge -1, SMILES [*]N[C@@H](COP(=O)([O-])OCC(C)(C)[C@@H](O)C(=O)NCCC(=O)NCCSC(=O)CC(=O)CCC)C([*])=O
EC numbers: 2.3.1.41 (beta-ketoacyl-[acyl-carrier-protein] synthase I); 2.3.1.85 (fatty-acid synthase system); 2.3.1.86 (fatty-acyl-CoA synthase system)

The same reaction in each source database:
- MetaCyc RXN-9648: a butanoyl-[acp] + malonyl-CoA + H+ => a 3-oxohexanoyl-[acp] + CO2 + coenzyme A
- MetaCyc RXN66-618: a butanoyl-[acp domain within a fatty acid synthase] + malonyl-CoA + H+ => a 3-oxohexanoyl-[acp domain within a fatty acid synthase] + CO2 + coenzyme A
